Candidate Homo sapiens genes, from OCR of the figure and alias matching: VHL, MYC, PTEN, TPO, EGF

Caption: In well-oxygenated cells, the hydroxylation of HIF-α catalyzed by PHDs triggers VHL-mediated ubiquitination and subsequent degradation into the proteasome. In contrast, low oxygen availability stabilizes HIF-α by compromising PHD activity. Moreover, activation of oncogenes, loss of tumour suppressors, growth factors, specific prevalent mutations found in HMs and factors involved in haematopoiesis are also able to upregulate HIF-α independently of oxygen availability. Once stabilized, HIF-α translocates to the nucleus, binds to HIF-β and regulates the expression of genes promoting tumour progression.
Paper: The hypoxia signalling pathway in haematological malignancies. Marta Irigoyen, et al. Oncotarget. 2017 May 30;8(22):36832-36844. PMC5482702, F2
Pathway figure: Hypoxia signalling pathway in haematological malignancies
